Tapt1 (MGI:MGI:2683537)
Organism: Mus musculus
Type: Gene Ontology causal activity model

Annotated activities:
- Tapt1 acts causally upstream of or within embryonic skeletal system development (results in development of pharynx skeleton) [PMID 17151244]
- Tapt1 acts causally upstream of or within anatomical structure development (results in development of embryo) [PMID 17151244]
- Tapt1 has no recorded molecular function [GO_REF:0000015]